Mrgprx1 (MGI:MGI:3033139)
GO-CAM causal activity model. Organism: Mus musculus.

Annotated activities:
- Mrgprx1 acts causally upstream of or within chemosensory behavior [direct assay: PMID 23000623]
- Mrgprx1 acts causally upstream of or within hematopoietic progenitor cell differentiation [genetic interaction: PMID 24029230]